Hafunaviridae PD-(D/E)XK nuclease
KEGG ortholog K27436
